Organism: Mus musculus

Receptors in cell-cell communication lists:
Bex3 (Protein BEX3): listed by OmniPath ligrecextra; stimulation; PMID 7679912
Ngfr (Tumor necrosis factor receptor superfamily member 16): listed by OmniPath ligrecextra; stimulation; PMID 7541633, 9775403
Ntrk1 (High affinity nerve growth factor receptor): listed by OmniPath ligrecextra; stimulation; PMID 11114882
Ntrk2 (BDNF/NT-3 growth factors receptor): listed by OmniPath ligrecextra; stimulation; PMID 11855816, 7679912, 29997244, 25241761, 27908981, 11738045, 9775403
Ntrk3 (NT-3 growth factor receptor): listed by OmniPath ligrecextra

Ligand: Ntf4
Protein name: Neurotrophin-4